Isobutyryl-CoA Dehydrogenase Deficiency (SMP0000523, PW000499)

Organism: Homo sapiens
Category: Metabolite Pathway / Disease

Description
Isobutyryl-CoA dehydrogenase deficiency, also called IBDD, is an extremely rare inherited inborn error of metabolism (IEM) of valine metabolism. It is an autosomal recessive disorder that is caused by a defective isobutyryl-coenzyme A dehydrogenase. Approximately 30 people have been identified with this condition, although the frequency may be much higher since it is relatively asymptomatic. Isobutyryl-coenzyme A dehydrogenase is a mitochondrial protein that belongs to the acyl-CoA dehydrogenase family of enzymes. Its main function is to catalyze the dehydrogenation of acyl-CoA derivatives in the metabolism of branched-chain amino acids, specifically valine. This enzyme is responsible for the third step in the breakdown of valine and converts isobutyryl-CoA into methylacrylyl-CoA. Defects in the IBD enzyme function lead to elevated levels of valine in blood and other biofluids (valinemia). IBDD can be identified by elevated levels of C4-acylcarnitine via newborn screening. Most people with IBDD are asymptomatic. Some individuals with IBDD have developed features such as a weakened and enlarged heart (dilated cardiomyopathy), weak muscle tone (hypotonia), and developmental delay. This condition may also result in low numbers of red blood cells (anemia) and very low levels of carnitine in the blood, which is a compound that plays a role in converting certain foods into energy. Symptoms may be worsened by long periods of fasting or infections that increase the body's demand for energy. Treatment may include the use of L-carnitine supplements, frequent meals, and a low-valine diet.

Reactions and transport
1. Oxoglutaric acid + L-Leucine => Ketoleucine + L-Glutamic acid; enzyme: Branched-chain-amino-acid aminotransferase, cytosolic (BCAT1); EC 2.6.1.42; in Cytosol
2. 3-Hydroxyisovaleryl-CoA => Water + 3-Methylcrotonyl-CoA; enzyme: Enoyl-CoA hydratase, mitochondrial (ECHS1); EC 4.2.1.17; in Mitochondrion
3. Oxoglutaric acid + L-Valine => α-Ketoisovaleric acid + L-Glutamic acid; enzyme: Branched-chain-amino-acid aminotransferase, cytosolic (BCAT1); EC 2.6.1.42; in Cytosol
4. Oxoglutaric acid + L-Isoleucine => 3-Methyl-2-oxovaleric acid + L-Glutamic acid; enzyme: Branched-chain-amino-acid aminotransferase, cytosolic (BCAT1); EC 2.6.1.42; in Cytosol
5. Oxoglutaric acid + (S)-beta-Aminoisobutyric acid <=> L-Glutamic acid + (S)-Methylmalonic acid semialdehyde; enzyme: 4-aminobutyrate aminotransferase, mitochondrial (ABAT); in Mitochondrion
6. NAD + Water + (S)-Methylmalonic acid semialdehyde + Coenzyme A => Propionyl-CoA + Hydrogen carbonate + NADH; enzyme: Methylmalonate-semialdehyde dehydrogenase [acylating], mitochondrial (ALDH6A1); in Mitochondrion
7. Adenosine triphosphate + 3-Methylcrotonyl-CoA + Hydrogen carbonate => 3-Methylglutaconyl-CoA + Adenosine diphosphate; enzyme: Methylcrotonoyl-CoA carboxylase beta chain, mitochondrial (MCCC2), Methylcrotonoyl-CoA carboxylase subunit alpha, mitochondrial (MCCC1); EC 6.4.1.4; in Cytosol
8. Water + 3-Methylglutaconyl-CoA => 3-Hydroxy-3-methylglutaryl-CoA; enzyme: Methylglutaconyl-CoA hydratase, mitochondrial (AUH); EC 4.2.1.18; in Mitochondrion
9. 3-Hydroxy-3-methylglutaryl-CoA => Acetyl-CoA; enzyme: Hydroxymethylglutaryl-CoA lyase, mitochondrial (HMGCL); EC 4.1.3.4; in Mitochondrion
10. 2 Acetyl-CoA => Acetoacetyl-CoA + Coenzyme A; enzyme: Acetyl-CoA acetyltransferase, mitochondrial (ACAT1); EC 2.3.1.9; in Mitochondrion
11. Acetoacetyl-CoA + Water + Acetyl-CoA => Coenzyme A + 3-Hydroxy-3-methylglutaryl-CoA; enzyme: Hydroxymethylglutaryl-CoA synthase, mitochondrial (HMGCS2); EC 2.3.3.10; in Mitochondrion
12. 3-Hydroxy-3-methylglutaryl-CoA => Acetoacetic acid; enzyme: Hydroxymethylglutaryl-CoA lyase, mitochondrial (HMGCL); EC 4.1.3.4; in Mitochondrial Matrix
13. Adenosine triphosphate + Propionyl-CoA + Hydrogen carbonate => S-Methylmalonyl-CoA + Adenosine diphosphate + Phosphate; enzyme: Propionyl-CoA carboxylase beta chain, mitochondrial (PCCB), Propionyl-CoA carboxylase alpha chain, mitochondrial (PCCA); EC 6.4.1.3; in Mitochondrion
14. S-Methylmalonyl-CoA => R-Methylmalonyl-CoA; in Mitochondrion
15. R-Methylmalonyl-CoA => Succinyl-CoA; in Mitochondrion
16. Succinyl-CoA + Acetoacetic acid => Acetoacetyl-CoA + Succinic acid; enzyme: Succinyl-CoA:3-ketoacid coenzyme A transferase 1, mitochondrial (OXCT1); EC 2.8.3.5; in Mitochondrion
17. Water + (S)-Methylmalonic acid semialdehyde + Oxygen => Methylmalonic acid + Hydrogen peroxide; enzyme: Aldehyde oxidase (AOX1); in Mitochondrion
18. Methylmalonic acid => R-Methylmalonyl-CoA; in Mitochondrion
19. NAD + Water + (S)-Methylmalonic acid semialdehyde => Methylmalonic acid + NADH; enzyme: Aldehyde dehydrogenase, mitochondrial (ALDH2); EC 1.2.1.3; in Mitochondrion
20. 3-Methyl-2-oxovaleric acid + Thiamine pyrophosphate => Carbon dioxide + 2-Methyl-1-hydroxypropyl-ThPP; enzyme: 2-oxoisovalerate dehydrogenase (BCKDHB, BCKDHA); EC 1.2.4.4; in Mitochondrion
21. 2-Methyl-1-hydroxypropyl-ThPP => S-(2-Methylpropionyl)-dihydrolipoamide-E; in Mitochondrial Matrix
22. Coenzyme A + S-(2-Methylpropionyl)-dihydrolipoamide-E => Isobutyryl-CoA + Dihydrolipoamide; enzyme: Lipoamide acyltransferase component of branched-chain alpha-keto acid dehydrogenase complex, mitochondrial (DBT); EC 2.3.1.168; in Mitochondrion
23. Isobutyryl-CoA + electron-transfer flavoprotein => Reduced electron-transfer flavoprotein + Methacrylyl-CoA; enzyme: Short/branched chain specific acyl-CoA dehydrogenase, mitochondrial (ACADSB), Short-chain specific acyl-CoA dehydrogenase, mitochondrial (ACADS), Isobutyryl-CoA dehydrogenase, mitochondrial (ACAD8); EC 1.3.8.1; in Mitochondrion
24. Water + Methacrylyl-CoA => (S)-3-Hydroxyisobutyryl-CoA; enzyme: Enoyl-CoA hydratase, mitochondrial (ECHS1); EC 4.2.1.17; in Mitochondrion
25. Water + (S)-3-Hydroxyisobutyryl-CoA => Coenzyme A + (S)-3-Hydroxyisobutyric acid; enzyme: 3-hydroxyisobutyryl-CoA hydrolase, mitochondrial (HIBCH); EC 3.1.2.4; in Mitochondrion
26. NAD + (S)-3-Hydroxyisobutyric acid => (S)-Methylmalonic acid semialdehyde + Hydrogen Ion + NADH; enzyme: Enoyl-CoA hydratase, mitochondrial (ECHS1), 3-hydroxyisobutyrate dehydrogenase, mitochondrial (HIBADH); EC 1.1.1.31; in Mitochondrion
27. Isobutyryl-CoA + electron-transfer flavoprotein <=> Reduced electron-transfer flavoprotein + Methacrylyl-CoA; enzyme: Medium-chain specific acyl-CoA dehydrogenase, mitochondrial (ACADM); EC 1.3.8.7; in Mitochondrion
28. Dihydrolipoamide [Mitochondrion] + NAD [Mitochondrion] => Lipoamide [Mitochondrion] + NADH [Mitochondrial Matrix] + Hydrogen Ion [Mitochondrion]; enzyme: Dihydrolipoyl dehydrogenase E3 (DLD) in Mitochondrial Matrix; EC 1.8.1.4
29. Lipoamide => S-(2-Methylpropionyl)-dihydrolipoamide-E; enzyme: 2-oxoisovalerate dehydrogenase subunit beta, mitochondrial (BCKDHB), 2-oxoisovalerate dehydrogenase subunit alpha, mitochondrial (BCKDHA); EC 1.2.4.4; in Mitochondrial Matrix
30. Lipoamide + 2-Methyl-1-hydroxypropyl-ThPP => Thiamine pyrophosphate + S-(2-Methylbutanoyl)-dihydrolipoamide; enzyme: 2-oxoisovalerate dehydrogenase subunit beta, mitochondrial (BCKDHB), 2-oxoisovalerate dehydrogenase subunit alpha, mitochondrial (BCKDHA); EC 1.2.4.4; in Cytosol
31. Coenzyme A + S-(2-Methylbutanoyl)-dihydrolipoamide => 2-Methylbutyryl-CoA + Dihydrolipoamide; enzyme: Lipoamide acyltransferase component of branched-chain alpha-keto acid dehydrogenase complex, mitochondrial (DBT); EC 2.3.1.168; in Mitochondrion
32. 2-Methylbutyryl-CoA + electron-transfer flavoprotein => Tiglyl-CoA + Reduced electron-transfer flavoprotein; enzyme: Short/branched chain specific acyl-CoA dehydrogenase, mitochondrial (ACADSB), Short-chain specific acyl-CoA dehydrogenase, mitochondrial (ACADS); EC 1.3.8.1; in Mitochondrion
33. Water + Tiglyl-CoA => 2-Methyl-3-hydroxybutyryl-CoA; enzyme: Enoyl-CoA hydratase, mitochondrial (ECHS1); EC 4.2.1.17; in Mitochondrion
34. NAD + 2-Methyl-3-hydroxybutyryl-CoA <=> 2-Methylacetoacetyl-CoA + NADH; enzyme: 3-hydroxyacyl-CoA dehydrogenase type-2 (HSD17B10); in Mitochondrion
35. Coenzyme A + 2-Methylacetoacetyl-CoA => Propionyl-CoA + Acetyl-CoA; enzyme: 3-ketoacyl-CoA thiolase, mitochondrial (ACAA2); EC 2.3.1.16; in Mitochondrion
36. 2-Methylbutyryl-CoA + electron-transfer flavoprotein <=> Tiglyl-CoA + Reduced electron-transfer flavoprotein; enzyme: Medium-chain specific acyl-CoA dehydrogenase, mitochondrial (ACADM); EC 1.3.8.7; in Mitochondrion
37. α-Ketoisovaleric acid + Thiamine pyrophosphate => Carbon dioxide + 2-Methyl-1-hydroxypropyl-ThPP; enzyme: 2-oxoisovalerate dehydrogenase (BCKDHA, BCKDHB); EC 1.2.4.4; in Cytosol
38. Ketoleucine + Thiamine pyrophosphate => Carbon dioxide + 3-Methyl-1-hydroxybutyl-ThPP; enzyme: 2-oxoisovalerate dehydrogenase (BCKDHB, BCKDHA); EC 1.2.4.4; in Mitochondrion
39. 3-Methyl-1-hydroxybutyl-ThPP + 2-Methyl-1-hydroxypropyl-ThPP => Thiamine pyrophosphate; enzyme: 2-oxoisovalerate dehydrogenase subunit alpha, mitochondrial (BCKDHA), 2-oxoisovalerate dehydrogenase subunit beta, mitochondrial (BCKDHB); EC 1.2.4.4; in Mitochondrial Matrix
40. 3-Methyl-1-hydroxybutyl-ThPP + Lipoamide => S-(3-Methylbutanoyl)-dihydrolipoamide-E; enzyme: 2-oxoisovalerate dehydrogenase subunit alpha, mitochondrial (BCKDHA), 2-oxoisovalerate dehydrogenase subunit beta, mitochondrial (BCKDHB); EC 1.2.4.4; in Mitochondrial Matrix
41. S-(3-Methylbutanoyl)-dihydrolipoamide-E + Coenzyme A => Isovaleryl-CoA + Dihydrolipoamide; enzyme: Lipoamide acyltransferase component of branched-chain alpha-keto acid dehydrogenase complex, mitochondrial (DBT); EC 2.3.1.168; in Mitochondrion
42. electron-transfer flavoprotein + Isovaleryl-CoA => Reduced electron-transfer flavoprotein + 3-Methylcrotonyl-CoA; enzyme: Isovaleryl-CoA dehydrogenase, mitochondrial (IVD); EC 1.3.8.4; in Mitochondrion
43. electron-transfer flavoprotein + Isovaleryl-CoA <=> Reduced electron-transfer flavoprotein + 3-Methylcrotonyl-CoA; enzyme: Medium-chain specific acyl-CoA dehydrogenase, mitochondrial (ACADM); EC 1.3.8.7; in Mitochondrion

Linked pathways
Pyrimidine Metabolism (SMP0000046) via (S)-beta-Aminoisobutyric acid; Citric Acid Cycle (SMP0000057) via Acetyl-CoA, Succinyl-CoA; Propanoate Metabolism (SMP0000016) via Propionyl-CoA

Proteins
3-hydroxyisobutyrate dehydrogenase, mitochondrial (HIBADH, P31937); Enoyl-CoA hydratase, mitochondrial (ECHS1, P30084); Isovaleryl-CoA dehydrogenase, mitochondrial (IVD, P26440); Medium-chain specific acyl-CoA dehydrogenase, mitochondrial (ACADM, P11310); Short-chain specific acyl-CoA dehydrogenase, mitochondrial (ACADS, P16219); Aldehyde oxidase (AOX1, Q06278); 3-hydroxyacyl-CoA dehydrogenase type-2 (HSD17B10, Q99714); Short/branched chain specific acyl-CoA dehydrogenase, mitochondrial (ACADSB, P45954); Methylmalonate-semialdehyde dehydrogenase [acylating], mitochondrial (ALDH6A1, Q02252); Dihydrolipoyl dehydrogenase, mitochondrial (DLD, P09622); Aldehyde dehydrogenase, mitochondrial (ALDH2, P05091); Hydroxymethylglutaryl-CoA lyase, mitochondrial (HMGCL, P35914); Branched-chain-amino-acid aminotransferase, cytosolic (BCAT1, P54687); 2-oxoisovalerate dehydrogenase subunit alpha, mitochondrial (BCKDHA, P12694); 2-oxoisovalerate dehydrogenase subunit beta, mitochondrial (BCKDHB, P21953); 3-ketoacyl-CoA thiolase, mitochondrial (ACAA2, P42765); Hydroxymethylglutaryl-CoA synthase, mitochondrial (HMGCS2, P54868); Acetyl-CoA acetyltransferase, mitochondrial (ACAT1, P24752); Methylcrotonoyl-CoA carboxylase subunit alpha, mitochondrial (MCCC1, Q96RQ3); Methylcrotonoyl-CoA carboxylase beta chain, mitochondrial (MCCC2, Q9HCC0); 4-aminobutyrate aminotransferase, mitochondrial (ABAT, P80404); Propionyl-CoA carboxylase alpha chain, mitochondrial (PCCA, P05165); Propionyl-CoA carboxylase beta chain, mitochondrial (PCCB, P05166); Succinyl-CoA:3-ketoacid coenzyme A transferase 1, mitochondrial (OXCT1, P55809); 3-hydroxyisobutyryl-CoA hydrolase, mitochondrial (HIBCH, Q6NVY1); Isobutyryl-CoA dehydrogenase, mitochondrial (ACAD8, Q9UKU7); Methylglutaconyl-CoA hydratase, mitochondrial (AUH, Q13825); Lipoamide acyltransferase component of branched-chain alpha-keto acid dehydrogenase complex, mitochondrial (DBT, P11182)

Metabolites
(S)-3-Hydroxyisobutyric acid; (S)-3-Hydroxyisobutyryl-CoA; (S)-Methylmalonic acid semialdehyde; (S)-beta-Aminoisobutyric acid; 2-Methyl-1-hydroxypropyl-ThPP; 2-Methyl-3-hydroxybutyryl-CoA; 2-Methylacetoacetyl-CoA; 2-Methylbutyryl-CoA; 3-Hydroxy-3-methylglutaryl-CoA; 3-Hydroxyisovaleryl-CoA; 3-Methyl-1-hydroxybutyl-ThPP; 3-Methyl-2-oxovaleric acid; 3-Methylcrotonyl-CoA; 3-Methylglutaconyl-CoA; Acetoacetic acid; Acetoacetyl-CoA; Acetyl-CoA; Adenosine diphosphate; Adenosine triphosphate; Carbon dioxide; Coenzyme A; Dihydrolipoamide; Hydrogen Ion; Hydrogen carbonate; Hydrogen peroxide; Isobutyryl-CoA; Isovaleryl-CoA; Ketoleucine; L-Glutamic acid; L-Isoleucine; L-Leucine; L-Valine; Lipoamide; Methacrylyl-CoA; Methylmalonic acid; NAD; NADH; Oxoglutaric acid; Oxygen; Phosphate; Propionyl-CoA; R-Methylmalonyl-CoA; Reduced electron-transfer flavoprotein; S-(2-Methylbutanoyl)-dihydrolipoamide; S-(2-Methylpropionyl)-dihydrolipoamide-E; S-(3-Methylbutanoyl)-dihydrolipoamide-E; S-Methylmalonyl-CoA; Succinic acid; Succinyl-CoA; Thiamine pyrophosphate; Tiglyl-CoA; Water; electron-transfer flavoprotein; α-Ketoisovaleric acid

References
PMID 12359132, PMID 21104317, PMID 22326532, PMID 2365818, PMID 8651316, PMID 21844576, PMID 1420356, PMID 14702039, PMID 8406489, PMID 3693355, PMID 3278312